fluorene-9-bisphenol
Danio rerio, Comparative Toxicogenomics Database, MeSH C000655605

Fluorene-9-bisphenol results in increased expression of mRNA:
- cpt1aa, mettl3, mttp, pparaa, pparda, tnfa (PMID 32143076)
- esr1, esr2a, fshb, lhb, nlrp3 (PMID 36801538)
- cyp11a1.1, gpx1a, sod1 (PMID 31048237)
- aanat2, hcrt (PMID 30269372)
- cyp19a1b (PMID 36220475)

Fluorene-9-bisphenol results in decreased expression of mRNA:
- ccnd1, cyp19a1a, cyp26a1, dmc1, nanog, pcna, sycp3 (PMID 36801538)
- cyp17a1, cyp19a1a, esr1, esr2a, hsd3b (PMID 31048237)
- egr2b, myl7, shha, tbxta (PMID 30269372)
- vtg1 (PMID 36220475)

Fluorene-9-bisphenol affects the expression of mRNA:
- aldh1a2 (PMID 36801538)
- hcrtr2 (PMID 30269372)
- ythdc1 (PMID 32143076)

Fluorene-9-bisphenol results in decreased expression of protein:
- th (PMID 31048237)

Interactions in context:
- 1-(3,4-dihydro-6,7-dimethoxy-2(1H)-isoquinolinyl)-3,3-dimethyl-2-((4-pyridinylmethyl)amino)-1-butanone inhibits the reaction [fluorene-9-bisphenol results in increased expression of AANAT2 mRNA] (PMID 30269372)
- Melatonin inhibits the reaction [fluorene-9-bisphenol results in increased expression of AANAT2 mRNA] (PMID 30269372)
- suvorexant inhibits the reaction [fluorene-9-bisphenol results in increased expression of AANAT2 mRNA] (PMID 30269372)
- fluorene-9-bisphenol inhibits the reaction [Estradiol results in increased expression of CYP19A1B mRNA] (PMID 36220475)
- Melatonin inhibits the reaction [fluorene-9-bisphenol results in decreased expression of EGR2B mRNA] (PMID 30269372)
- fluorene-9-bisphenol inhibits the reaction [Estradiol results in increased expression of ESR1 mRNA] (PMID 36220475)
- fluorene-9-bisphenol inhibits the reaction [Estradiol results in increased expression of ESR2A mRNA] (PMID 36220475)
- fluorene-9-bisphenol inhibits the reaction [Estradiol results in increased expression of ESR2B mRNA] (PMID 36220475)
- fluorene-9-bisphenol inhibits the reaction [Estradiol results in increased expression of GPER1 mRNA] (PMID 36220475)
- Melatonin inhibits the reaction [fluorene-9-bisphenol results in increased expression of HCRT mRNA] (PMID 30269372)
- Melatonin affects the reaction [fluorene-9-bisphenol affects the expression of HCRTR2 mRNA] (PMID 30269372)
- Melatonin inhibits the reaction [fluorene-9-bisphenol results in decreased expression of MYL7 mRNA] (PMID 30269372)
- Melatonin inhibits the reaction [fluorene-9-bisphenol results in decreased expression of SHHA mRNA] (PMID 30269372)
- Melatonin inhibits the reaction [fluorene-9-bisphenol results in decreased expression of TBXTA mRNA] (PMID 30269372)
- fluorene-9-bisphenol inhibits the reaction [Estradiol results in increased expression of VTG1 mRNA] (PMID 36220475)

Effects on cell and tissue processes:
- fluorene-9-bisphenol results in increased apoptotic process, in Embryo, Nonmammalian, Testis (PMID 36801538)
- fluorene-9-bisphenol results in decreased axon extension, in Embryo, Nonmammalian, Motor Neurons, Axons (PMID 30269372)
- Melatonin inhibits the reaction [fluorene-9-bisphenol results in decreased axon extension], in Embryo, Nonmammalian, Motor Neurons, Axons (PMID 30269372)
- [fluorene-9-bisphenol affects developmental process] which affects chorion development, in Embryo, Nonmammalian (PMID 30269372)
- Melatonin affects the reaction [[fluorene-9-bisphenol affects developmental process] which affects chorion development], in Embryo, Nonmammalian (PMID 30269372)
- fluorene-9-bisphenol affects circadian sleep/wake cycle, sleep, in Embryo, Nonmammalian (PMID 30269372)
- Melatonin inhibits the reaction [fluorene-9-bisphenol affects circadian sleep/wake cycle, sleep], in Embryo, Nonmammalian (PMID 30269372)
- fluorene-9-bisphenol affects developmental process, in Embryo, Nonmammalian (PMID 30269372)
- [fluorene-9-bisphenol affects developmental process] which affects epiboly, in Embryo, Nonmammalian (PMID 30269372)
- [fluorene-9-bisphenol affects developmental process] which affects eye development, in Embryo, Nonmammalian, Eye (PMID 30269372)
- [fluorene-9-bisphenol affects developmental process] which affects head development, in Embryo, Nonmammalian, Head (PMID 30269372)
- Melatonin affects the reaction [[fluorene-9-bisphenol affects developmental process] which affects epiboly], in Embryo, Nonmammalian (PMID 30269372)
- Melatonin inhibits the reaction [fluorene-9-bisphenol affects developmental process], in Embryo, Nonmammalian (PMID 30269372)
- Melatonin inhibits the reaction [[fluorene-9-bisphenol affects developmental process] which affects eye development], in Embryo, Nonmammalian, Eye (PMID 30269372)
- Melatonin inhibits the reaction [[fluorene-9-bisphenol affects developmental process] which affects head development], in Embryo, Nonmammalian, Head (PMID 30269372)
- fluorene-9-bisphenol affects embryo development, in Embryo, Nonmammalian (PMID 32143076, 36801538)
- [fluorene-9-bisphenol affects embryo development] which affects male gonad development, in Embryo, Nonmammalian, Testis (PMID 36801538)
- fluorene-9-bisphenol affects embryonic body morphogenesis, in Embryo, Nonmammalian (PMID 36801538)
- fluorene-9-bisphenol affects embryonic body morphogenesis, in Embryo, Nonmammalian, Spine (PMID 36801538)
- fluorene-9-bisphenol affects epiboly, in Embryo, Nonmammalian (PMID 30269372)
- Melatonin inhibits the reaction [fluorene-9-bisphenol affects epiboly], in Embryo, Nonmammalian (PMID 30269372)
- fluorene-9-bisphenol results in decreased exploration behavior (PMID 31048237)
- fluorene-9-bisphenol affects eye development, in Embryo, Nonmammalian, Head (PMID 30269372)
- Melatonin inhibits the reaction [fluorene-9-bisphenol affects eye development], in Embryo, Nonmammalian, Eye (PMID 30269372)
- fluorene-9-bisphenol affects female courtship behavior (PMID 31048237)
- fluorene-9-bisphenol affects germ cell development, in Embryo, Nonmammalian, Germ Cells (PMID 36801538)
- fluorene-9-bisphenol results in decreased germ cell migration, in Embryo, Nonmammalian, Gonads, Cells (PMID 36801538)
- fluorene-9-bisphenol affects head development, in Embryo, Nonmammalian, Head (PMID 30269372)
- Melatonin inhibits the reaction [fluorene-9-bisphenol affects head development], in Embryo, Nonmammalian, Head (PMID 30269372)
- fluorene-9-bisphenol affects heart development, in Embryo, Nonmammalian, Pericardium (PMID 36801538)
- fluorene-9-bisphenol affects male gonad development, in Embryo, Nonmammalian, Testis (PMID 36801538)
- [fluorene-9-bisphenol affects male gonad development] which results in decreased spermatogenesis, in Embryo, Nonmammalian, Testis, Spermatozoa (PMID 36801538)
- fluorene-9-bisphenol affects male mating behavior, in Embryo, Nonmammalian (PMID 36801538)
- fluorene-9-bisphenol affects melatonin metabolic process, in Embryo, Nonmammalian (PMID 30269372)
- [fluorene-9-bisphenol affects melatonin metabolic process] which results in increased abundance of Melatonin, in Embryo, Nonmammalian (PMID 30269372)
- Melatonin promotes the reaction [[fluorene-9-bisphenol affects melatonin metabolic process] which results in increased abundance of Melatonin], in Embryo, Nonmammalian (PMID 30269372)
- fluorene-9-bisphenol affects oocyte development, in Ovary (PMID 31048237)
- fluorene-9-bisphenol results in decreased oocyte maturation, in Ovary (PMID 31048237)
- [fluorene-9-bisphenol results in decreased oocyte maturation] which results in increased primary oocyte stage, in Ovary (PMID 31048237)
- fluorene-9-bisphenol results in decreased oviposition, in Ovum (PMID 31048237)
- Melatonin inhibits the reaction [fluorene-9-bisphenol affects sleep], in Embryo, Nonmammalian (PMID 30269372)
- fluorene-9-bisphenol affects steroid metabolic process, in Gonads (PMID 36801538)
- [fluorene-9-bisphenol affects steroid metabolic process] which affects the secretion of Cortodoxone, in Gonads (PMID 36801538)
- [fluorene-9-bisphenol affects steroid metabolic process] which results in decreased secretion of Estradiol, in Gonads (PMID 36801538)
- [fluorene-9-bisphenol affects steroid metabolic process] which results in decreased secretion of Pregnenolone, in Gonads (PMID 36801538)
- [fluorene-9-bisphenol affects steroid metabolic process] which results in decreased secretion of Testosterone, in Gonads (PMID 36801538)
- [fluorene-9-bisphenol affects steroid metabolic process] which results in increased secretion of Androstenedione, in Gonads (PMID 36801538)
- [fluorene-9-bisphenol affects steroid metabolic process] which results in increased secretion of Cortisone, in Gonads (PMID 36801538)
- [fluorene-9-bisphenol affects steroid metabolic process] which results in increased secretion of Dehydroepiandrosterone, in Gonads (PMID 36801538)
- [fluorene-9-bisphenol affects steroid metabolic process] which results in increased secretion of Dihydrotestosterone, in Gonads (PMID 36801538)
- [fluorene-9-bisphenol affects steroid metabolic process] which results in increased secretion of Hydrocortisone, in Gonads (PMID 36801538)
